1-(2,3-dihydrobenzo(b)(1,4)dioxin-6-yl)-4-((6-fluoropyridin-3-yl)methyl)piperazine
Homo sapiens, Comparative Toxicogenomics Database, MeSH C570533

1-(2,3-dihydrobenzo(b)(1,4)dioxin-6-yl)-4-((6-fluoropyridin-3-yl)methyl)piperazine binds to protein:
- DRD4 (PMID 22039961)
